Target: HAUS4
Organism: Homo sapiens
Identifier: Q9H6D7
Protein name: HAUS augmin-like complex subunit 4

Regulation collected from pathway and interaction resources:
1. AR (Androgen receptor) regulates transcription of HAUS4 [HTRIdb; PMID 20610535]
2. FOXP3 (Forkhead box protein P3) regulates transcription of HAUS4 [HTRIdb; PMID 20554955]
3. Binding partners, no direction known: HAUS1 [DIP, HINT, IntAct; PMID 25173975, 19369198, 36114186, 27107012]

Intercellular roles and location: intracellular